Reaction: H2O + (R)-alpha-Cyano(6-methoxy-2-naphthyl)-methyl-(1R)-cis-3-(2,2-dichlorovinyl)-2,2-dimethylcyclopropane carboxylate <-> (R)-alpha-Cyano(6-methoxy-2-naphthyl)-methanol + (1R)-cis-3-(2,2-Dichlorovinyl)-2,2-dimethylcyclopropane carboxylate (SABIO-RK)
MetaNetX Reaction: MNXR134123

Homo sapiens: carboxylesterase (EC 3.1.1.1), CES2 (O00748). Source: Characterization of pyrethroid hydrolysis by the human liver carboxylesterases hCE-1 and hCE-2 (PMID 16359636).
  - H2O + (R)-alpha-Cyano(6-methoxy-2-naphthyl)-methyl-(1R)-cis-3-(2,2-dichlorovinyl)-2,2-dimethylcyclopropane carboxylate => (1R)-cis-3-(2,2-Dichlorovinyl)-2,2-dimethylcyclopropane carboxylate + (R)-alpha-Cyano(6-methoxy-2-naphthyl)-methanol; tissue liver; rate law Michaelis-Menten; recombinant; pH 8, 37 °C; Km((R)-alpha-Cyano(6-methoxy-2-naphthyl)-methyl-(1R)-cis-3-(2,2-dichlorovinyl)-2,2-dimethylcyclopropane carboxylate) 9e-07 ± 2e-07 M, kcat/Km((R)-alpha-Cyano(6-methoxy-2-naphthyl)-methyl-(1R)-cis-3-(2,2-dichlorovinyl)-2,2-dimethylcyclopropane carboxylate) 2333 ± 666.7 M^-1 s^-1, kcat 0.001833 ± 0.0005 s^-1
Homo sapiens: carboxylesterase (EC 3.1.1.1), CES1 (P23141). Source: Characterization of pyrethroid hydrolysis by the human liver carboxylesterases hCE-1 and hCE-2 (PMID 16359636).
  - (R)-alpha-Cyano(6-methoxy-2-naphthyl)-methyl-(1R)-cis-3-(2,2-dichlorovinyl)-2,2-dimethylcyclopropane carboxylate + H2O => (R)-alpha-Cyano(6-methoxy-2-naphthyl)-methanol + (1R)-cis-3-(2,2-Dichlorovinyl)-2,2-dimethylcyclopropane carboxylate; tissue liver; rate law Michaelis-Menten; recombinant; pH 8, 37 °C; Km((R)-alpha-Cyano(6-methoxy-2-naphthyl)-methyl-(1R)-cis-3-(2,2-dichlorovinyl)-2,2-dimethylcyclopropane carboxylate) 3e-07 ± 1e-07 M, kcat 0.003167 ± 0.001 s^-1, kcat/Km((R)-alpha-Cyano(6-methoxy-2-naphthyl)-methyl-(1R)-cis-3-(2,2-dichlorovinyl)-2,2-dimethylcyclopropane carboxylate) 1.183e+04 ± 4833 M^-1 s^-1